Pathway figure: The postreceptor insulin signaling pathway and insulin-independent 5′-adenosine monophosphate kinase (AMPK) beginning from insulin binding to its receptor to GLUT4 translocation via vesicular trafficking
Paper: Peroxisome proliferator-activated receptor-γ agonist improves skeletal muscle insulin signaling in the pregestational intrauterine growth-restricted rat offspring. Shilpa Oak, et al. Am J Physiol Endocrinol Metab. 2009 Aug;297(2):E514-E524. PMC2724105, Fig. 2
Automatic matches of the figure's words to Homo sapiens gene names (unchecked): INS, PTEN, PDK1, PDK2, AKT1, AKT2

Caption: Schematic representation of the postreceptor insulin signaling pathway and insulin-independent 5′-adenosine monophosphate kinase (AMPK) beginning from insulin binding to its receptor to GLUT4 translocation via vesicular trafficking. Ins, insulin; IR, insulin receptor; IRS, insulin receptor substrate; P, phosphorylation; PPARγ, peroxisome proliferator-activated receptor-γ; PTP1B, protein tyrosine phosphatase 1B; SHP2, SH2-containing protein tyrosine phosphatase 2; PTEN, phosphatase and tensin homolog deleted on chromosome 10; PIP2, phosphatidylinositol 4,5-bisphosphate; PIP3, phosphatidylinositol 1,4,5-trisphosphate; PDK1, phosphoinositide-dependent protein kinase-1.
